MNXR109091: L-2-amino-hexano-6-lactam racemase

Reaction: L-2-aminohexano-6-lactam (MNXM2386) = D-2-aminohexano-6-lactam (MNXM4543)
Mass and charge balanced.
Compounds:
- L-2-aminohexano-6-lactam (MNXM2386; chebi:58113), C6H13N2O, charge 1, SMILES [NH3+][C@H]1CCCCNC1=O
- D-2-aminohexano-6-lactam (MNXM4543; chebi:58609), C6H13N2O, charge 1, SMILES [NH3+][C@@H]1CCCCNC1=O
EC numbers: 5.1.1.15 (2-aminohexano-6-lactam racemase)

The same reaction in each source database:
- KEGG R04736 (L-2-amino-hexano-6-lactam racemase): L-Lysine 1,6-lactam <=> D-2-Aminohexano-6-lactam
- MetaCyc 5.1.1.15-RXN: (S)-2-aminohexano-6-lactam <=> (R)-2-aminohexano-6-lactam
- Rhea 14813: L-2-aminohexano-6-lactam = D-2-aminohexano-6-lactam
- ModelSEED rxn03238 (L-2-Amino-hexano-6-lactam racemase; 2-aminohexano-6-lactam racemase; R04736; alpha-amino-epsilon-caprolactam racemase): L-Lysine 1,6-lactam = D-2-Amino-hexano-6-lactam
